SynGO synapse annotation of Mkln1
Organism: Mus musculus
Type: Gene Ontology causal activity model
Rationale: Figure 7a-b: Sucrose gradient centrifugation of vesicle-enriched brain lysate (VE) fractions. GABAAR α1 and muskelin-containing vesicles cofractionate with transferrin receptor and Rab-7 containing endosomes (n=3) Figure 7c-d: Muskelin (MKLN1) facilitates degradation of GABAARα1 (GABRA1). DAB signals detected by electron microscopy of hippocampal tissue. Muskelin immunoreactivity labels individual (C, arrow), but not all (crossed arrows) small vesicles. In addition, individual (D, left), but not all (right) multivesicular bodies and/or late endosomes stain positive for muskelin.. Experimental description: suppl. M&M: "Electron Microscopy - Preembedding immunohistochemistry: mice were anaesthetized and perfused with ..." antibody: guinea pig anti Muskelin (Tagnaouti et al., 2007, PMID:17474996)

Annotated activities:
1. activity of Mkln1 [electron microscopy, immunodetection assay: PMID 21482357]
   occurs in: postsynaptic endosome membrane (part of hippocampal formation) [PMID 21482357]

Gene products: Mkln1